Caption: TGFβ Smad-independent Signaling Pathways: TGFβ exerts its effect by binding and activating type II receptor (TGFβR2) and then type I receptor (TGFβR1). Smad independent pathways are then activated and include various branches of MAP kinase (MAPK) pathways, Rho-like GTPase signaling pathways, phosphatidylinositol-3-kinase (PI3K)/AKT pathways and protein phosphatase 2A (PP2A) pathway. These pathways then regulate gene transcription in the nucleus. The exact mechanism of activation of these various Smad-independent signaling pathways remains to be elaborated.
Paper: Role of transforming growth factor beta in corneal function, biology and pathology. Ashish Tandon, et al. Curr Mol Med. ;10(6):565-578. PMC3048459, F5
Pathway figure: TGFB Smad-independent Signaling Pathways: TGFB exerts its effect by binding and activating type II receptor (TGFBR2) and then type I receptor (TGFBR1)
